Organism: Homo sapiens

Receptors in cell-cell communication lists:
EFNA5 (Ephrin-A5): listed by OmniPath ligrecextra
EFNB1 (Ephrin-B1): listed by OmniPath ligrecextra
EFNB2 (Ephrin-B2): listed by OmniPath ligrecextra

Ligand: F8WCM8